Reaction catalysed:
- Cleavage of the C-terminal propeptide at Ala-|-Asp in type I and II procollagens and at Arg-|-Asp in type III
Cofactors recorded on its proteins: Zn(2+) (2)

Swiss-Prot proteins (2 in 2 organisms):
- Homo sapiens (Human): BMP1 (P13497)
- Mus musculus (Mouse): Bmp1 (P98063)

This is EC 3.4.24.19, procollagen C-endopeptidase.
Class: Hydrolases (EC 3.-.-.-) > Acting on peptide bonds (peptidases) (EC 3.4.-.-) > Metalloendopeptidases (EC 3.4.24.-)
Comments:
- The activity is increased by calcium and by an enhancer glycoprotein.
